mapk8ip3 (ZFIN:ZDB-GENE-090303-6)
Organism: Danio rerio
Type: Gene Ontology causal activity model

Annotated activities:
- mapk8ip3 acts causally upstream of or within retrograde axonal transport [mutant phenotype: PMID 23468645]
- mapk8ip3 acts causally upstream of or within regulation of JNK cascade [mutant phenotype: PMID 23468645]